Curated chemical-gene interactions, Comparative Toxicogenomics Database
Organism: Gallus gallus

Interactions in context:
- the compound inhibits the reaction [Staurosporine results in increased activity of CASP3 protein] (PMID 14642398)

Effects on cell and tissue processes:
- the compound inhibits the reaction [Staurosporine results in increased positive regulation of reactive oxygen species biosynthetic process], in Retinal Neurons, Cells, Cultured (PMID 14642398)

Compound: arachidonyltrifluoromethane (MeSH C081565)
